The stomatal signaling pathway
Signaling to stomatal initiation and cell division. Jie Le, et al. Front Plant Sci. 2014;5:297. PMC4066587, F2

The stomatal signaling pathway. EPF1, EPF2, and STOMAGEN/EPFL9 signals are received by TMM–ERf leading to transduction and the YODA–MKK–MPK cascade. Light regulates stomatal production via COP1 which is upstream of YODA. In stems or hypocotyls TMM dampens CHALf peptide binding with the ERf receptor. BR signals received by BRI1–BAK1 inhibit BIN2 activity. BIN2 suppresses SPCH by directly phosphorylating or indirectly thorough YODA or MKK4/5.

Possible Homo sapiens genes, matched automatically to the figure's text: ERF, BAK1, COP1, BIN2
